# Carboplatin Drug Metabolism (PW132185)

Organism: Homo sapiens
Category: Metabolic

## Description
Carboplatin is a drug that is not metabolized by the human body as determined by current research and biotransformer analysis. Carboplatin passes through the liver and is then excreted from the body mainly through the kidney.

## Proteins
Solute carrier organic anion transporter family member 1B1 (SLCO1B1, Q9Y6L6)

## Compounds and other labels in the diagram
Carboplatin; Liver

## References
PMID 29126136